L-arginine biosynthesis in Streptococcus pyogenes serotype M49 (strain NZ131)

Class: Amino-acid biosynthesis

Regulator: Arginine repressor, gene argR (Spy49_1199), UniProt B5XMC5
  Location: Cytoplasm
  Function: Regulates arginine biosynthesis genes.

Sub-pathway: carbamoyl phosphate from bicarbonate
Step 1 of 1: Carbamoyl phosphate synthase large chain, gene carB (Spy49_0654), UniProt B5XKW2, EC 6.3.4.16, 6.3.5.5
  hydrogencarbonate + L-glutamine + 2 ATP + H2O = carbamoyl phosphate + L-glutamate + 2 ADP + phosphate + 2 H(+) [RHEA:18633]
  hydrogencarbonate + NH4(+) + 2 ATP = carbamoyl phosphate + 2 ADP + phosphate + 2 H(+) [RHEA:18029]
  Cofactors: Mg(2+), Mn(2+)
  Evidence for the pathway: by sequence model
